Stil: innate immunity interactions
Curated in InnateDB. Organism: Mus musculus.

PIN1 physically interacts with Stil (physical interaction). gst pull down, epithelial cell, cervical cancer cell line, PMID 16024801; coimmunoprecipitation, epithelial cell, cervical cancer cell line, PMID 16024801